A KEGG module

Reaction steps
1) UDP-glucose => UDP-alpha-D-galactose. UDP-glucose <=> UDP-alpha-D-galactose (R00291, EC 5.1.3.2); catalysed by UDP-glucose 4-epimerase (galE, GALE, K01784). Genes: human GALE; budding yeast GAL10; Arabidopsis UGE1, UGE3, RHD1, UGE5, UGE2; E. coli galE.
2) UDP-alpha-D-galactose => UDP-alpha-D-galactofuranose. UDP-alpha-D-galactose <=> UDP-alpha-D-galactofuranose (R00505, EC 5.4.99.9); catalysed by UDP-galactopyranose mutase (glf, K01854), UDP-galactopyranose mutase (UGM, K28214). Genes: E. coli glf.

Required orthologs, block by block
1) UDP-glucose 4-epimerase (galE, GALE, K01784)
2) UDP-galactopyranose mutase (glf, K01854) or UDP-galactopyranose mutase (UGM, K28214)

Logical definition
K01784 (K01854,K28214)

Organisms with the complete set
2700 genomes: Bacteria 2468, Fungi 130, Other 32, Archaea 23, Animals 18, Protists 18, Plants 11
Including Escherichia coli K-12 MG1655

Name of this module: UDP-Galf biosynthesis, UDP-Glc => UDP-Galf
KEGG module M01004
Class: Pathway modules > Glycan metabolism > Nucleotide sugar biosynthesis

Pathways
Galactose metabolism (map00052)
Amino sugar and nucleotide sugar metabolism (map00520)
Metabolic pathways (map01100)
Biosynthesis of nucleotide sugars (map01250)

References
Dalrymple SA et al. Elucidation of substrate specificity in Aspergillus nidulans UDP-galactose-4-epimerase. PLoS One 8:e76803 (2013) doi:10.1371/journal.pone.0076803
Koplin R et al. UDP-galactofuranose precursor required for formation of the lipopolysaccharide O antigen of Klebsiella pneumoniae serotype O1 is synthesized by the product of the  rfbDKPO1 gene. J Biol Chem 272:4121-8 (1997) PMID:9020123
